DCTN6 (Homo sapiens): relations recorded in PhosphoSitePlus

DCTN6 has its phosphorylation controlled by CDK1 [PMID 23455152].